Organism: Homo sapiens
Source: CORUM
Cell line: HEK293 cells
Purification: coimmunoprecipitation
Reference: PMID 22170608

Subunits (2):
- CRY1 (cryptochrome circadian regulator 1): Cryptochrome-1
- NR3C1 (nuclear receptor subfamily 3 group C member 1): Glucocorticoid receptor

Complex: CRY1-NR3C1 complex
Circadian co-regulators, cryptochromes 1 and 2 (CRY1 and CRY2), interact with the glucocorticoid receptor (NR3C1) in a ligand-dependent fashion and globally alter the transcriptional response to glucocorticoids. The protein complex has also been isolated from mouse liver via coimmunoprecepitation.
Synonyms: CRY1-GR complex
Functions: nucleus; regulation of DNA-templated transcription; circadian regulation of gene expression; cellular response to glucocorticoid stimulus
Drugs: Using luciferase reporter gene experiments in CV-1 cells, it was shown that dexamethasone increases the activity of the CRY1-NR3C1 complex (PMID: 22170608).
